Organism: Bacillus cereus (strain ATCC 14579 / DSM 31 / CCUG 7414 / JCM 2152 / NBRC 15305 / NCIMB 9373 / NCTC 2599 / NRRL B-3711)

Member: Coproheme decarboxylase, gene chdC (BC_5388), UniProt Q814N7, EC 1.3.98.5
  Fe-coproporphyrin III + 2 H2O2 + 2 H(+) => heme b + 2 CO2 + 4 H2O [RHEA:56516]
  Fe-coproporphyrin III + H2O2 + H(+) => harderoheme III + CO2 + 2 H2O [RHEA:57940]
  harderoheme III + H2O2 + H(+) => heme b + CO2 + 2 H2O [RHEA:57944]
  Cofactors: Fe-coproporphyrin III
  Function: Involved in coproporphyrin-dependent heme b biosynthesis. Catalyzes the decarboxylation of Fe-coproporphyrin III (coproheme) to heme b (protoheme IX), the last step of the pathway. The reaction occurs in a stepwise manner with a three-propionate intermediate.
  Evidence for the pathway: by sequence model
Member: Coproporphyrin III ferrochelatase 1, gene cpfC1 (BC_1069), UniProt Q81GW5, EC 4.99.1.9
  coproporphyrin III + Fe(2+) => Fe-coproporphyrin III + 2 H(+) [RHEA:49572]
  Location: Cytoplasm
  Function: Involved in coproporphyrin-dependent heme b biosynthesis. Catalyzes the insertion of ferrous iron into coproporphyrin III to form Fe-coproporphyrin III.
  Evidence for the pathway: by sequence model
Member: Coproporphyrin III ferrochelatase 2, gene cpfC2 (BC_1154), UniProt Q81GN7, EC 4.99.1.9
  coproporphyrin III + Fe(2+) => Fe-coproporphyrin III + 2 H(+) [RHEA:49572]
  Location: Cytoplasm
  Function: Involved in coproporphyrin-dependent heme b biosynthesis. Catalyzes the insertion of ferrous iron into coproporphyrin III to form Fe-coproporphyrin III.
  Evidence for the pathway: by sequence model

Pathway: protoheme biosynthesis (porphyrin-containing compound metabolism) in Bacillus cereus (strain ATCC 14579 / DSM 31 / CCUG 7414 / JCM 2152 / NBRC 15305 / NCIMB 9373 / NCTC 2599 / NRRL B-3711).
